N-acetylmuramate degradation in Pseudoalteromonas atlantica (strain T6c / ATCC BAA-1087)

Class: Amino-sugar metabolism

Member: N-acetylmuramic acid 6-phosphate etherase, gene murQ (Patl_4168), UniProt Q15N71, EC 4.2.1.126
  N-acetyl-D-muramate 6-phosphate + H2O = N-acetyl-D-glucosamine 6-phosphate + (R)-lactate [RHEA:26410]
  Evidence for the pathway: by sequence model
